The Acid Resistance Membrane Protein (HdeD) Family (TC 9.B.36)

Transporter Classification Database family. Class 9: Incompletely Characterized Transport Systems; subclass 9.B: Putative transport proteins.

The HdeD protein of E. coli is a 190 aa protein required for induction of acid resistance in response to overexpression of the AraC-type regulator, YdeO (Masuda and Church, 2003). It has 6 TMSs in a 2 + 2 + 2 arrangement. Evidence for an internally triplicated 2 TMS element was found. This protein may function with a 194 aa, 2 TMS protein (gi #3288672). Homologues of HdeD include the DR3 protein of the moss, Tortula rutalis (223 aas; AAN87348) which also has 6 putative TMSs. Other homologues are annotated 'putative permease.' Homologues are generally of 160-240 aas in length with 6 TMSs in a 2 + 2 + 2 or 3 + 3 TMS arrangement, where the latter proteins show the first 3 TMSs are separated by larger hydrophilic loops than the last 3 TMSs. They derive from proteobacteria, cyanobacteria, plants, low and high G C Gram-positive bacteria and archaea. Some are much bigger (>450 aas) due to the presence of large hydrophilic extensions. This is a large superfamily with over 10 families (see entries under 9.B.36). These proteins are known as the DUF4386 domain proteins.